A biochemical reaction

Equation
Rhazimol + NADP+ <=> Rhazimal + NADPH + H+

Compounds
  NADPH (C00005, C21H30N7O17P3)
  NADP+ (C00006, C21H29N7O17P3)
  H+ (C00080, H)
  Rhazimal (C22893, C21H22N2O3)
  Rhazimol (C22950, C21H24N2O3)

Pathways
  Indole alkaloid biosynthesis (map00901)
  Biosynthesis of secondary metabolites (map01110)

Name of this reaction: rhazimol:NADP+ oxidoreductase (rhazimol-forming)
KEGG reaction R13377

Enzymes
  rhazimal reductase (EC 1.1.1.440)

Orthologs
  rhazimal reductase (RHR, K27860)
